Caption: The metabolic pathway of the 1,3-PDO-producing strain
Paper: Metabolic engineering of Synechococcus elongatus PCC 7942 for improvement of 1,3-propanediol and glycerol production based on in silico simulation of metabolic flux distribution. Yasutaka Hirokawa, et al. Microb Cell Fact. 2017;16:212. PMC5702090, F1
Pathway figure: The metabolic pathway of the 1,3-PDO-producing strain
